Regulon: FnrN/FixK/AadR regulon
Species: Xanthobacter autotrophicus Py2
Database: RegPrecise 3
Biological process: Oxidative stress response; Nitrogen fixation
Effector: Oxygen
Regulator family: CRP
Regulator locus tag: Xaut_1746
Regulog: FnrN/FixK/AadR - Rhizobiales
Regulator type: Transcription factor
Regulation mode: repressor (activator)
Size: 14 genes in 5 operons
Method: comparative genomics reconstruction; positions are relative to the first gene's start codon

Regulated operons:
Operon ccoN-ccoO-ccoQ-ccoP-ccoG-ccoH-ccoI-ccoS-PF00083
  Site: GCTTTGACCTGTATCAAGGA at -97 (score 5.2)
  ccoN (Xaut_0459): Cytochrome c oxidase subunit CcoN (EC 1.9.3.1)
  ccoO (Xaut_0460): Cytochrome c oxidase subunit CcoO (EC 1.9.3.1)
  ccoQ (Xaut_0461): Cytochrome c oxidase subunit CcoQ (EC 1.9.3.1)
  ccoP (Xaut_0462): Cytochrome c oxidase subunit CcoP (EC 1.9.3.1)
  ccoG (Xaut_0463): Type cbb3 cytochrome oxidase biogenesis protein CcoG, involved in Cu oxidation
  ccoH (Xaut_0464): Type cbb3 cytochrome oxidase biogenesis protein CcoH
  ccoI (Xaut_0465): Type cbb3 cytochrome oxidase biogenesis protein CcoI; Copper-translocating P-type ATPase (EC 3.6.3.4)
  ccoS (Xaut_0466): Type cbb3 cytochrome oxidase biogenesis protein CcoS, involved in heme b insertion
  PF00083 (Xaut_0467): Predicted transporter, MFS family
Operon ompW
  Site: AAATTGACATAAATCAAACT at -87 (score 4.9)
  ompW (Xaut_1968): Outer membrane protein W precursor
Operon adhP-COG2187
  Site: CGGTTGACCCGCATCAATGC at -107 (score 5.1)
  adhP (Xaut_0669): Predicted alcohol dehydrogenase (EC 1.1.1.1), zinc containing
  COG2187 (Xaut_0668): Predicted kinase
Operon bsr3073
  Site: CAGTTGATCGTTGTCAAAAG at -72 (score 4.3)
  bsr3073 (Xaut_3275): Conserved hypothetical protein
Operon hemA
  Site: CTCTTGATTGGTATCAATAC at -108 (score 4.4)
  hemA (Xaut_2126): 5-aminolevulinate synthase (EC 2.3.1.37)
